FAM13A-AS1 (Homo sapiens): relations recorded in Comparative Toxicogenomics Database

FAM13A-AS1 is affected by 17beta-hydroxy-5alpha-androstan-3-one [PMID 29581250]; N-methyl-4-phenylpyridinium [PMID 24810058]; cyclosporin A [PMID 27989131]; rotenone [PMID 29955902]; sodium arsenite [PMID 34032870]; valproic acid [PMID 23179753].